Relations between molecules in a Homo sapiens pathway from PathBank.
The pairs below are inferred automatically from reactions and complexes. Any citations are for those, not for the pair itself.

- ACAA2 catalyses a step that precedes the step catalysed by ACADL [PMID 1047780, 4721607, 7775433, 7923814, 8241273, 8973539 and 7 more]; ACADM [PMID 1047780, 1730577, 1912723, 2565344, 3035565, 7318031 and 23 more]; ACADSB [PMID 1047780, 2565344, 3035565, 7698750, 7923814, 8276399 and 12 more]; ACADS [PMID 2565344, 3035565, 7649996, 7698750, 7775433, 7923814 and 15 more]; ACADVL [PMID 7649996, 7775433, 7923814, 9469587, 9568246, 9819701 and 8 more]; ACAT1 [PMID 676035, 3709573, 4721607, 7649996, 7775433, 7923814 and 14 more]; ACAT2 [PMID 15733928, 18371312]; CPT1A; CPT2 [PMID 1528846, 1988962, 4721607, 7649996, 7711730, 7775433 and 14 more]; HADHA [PMID 1550553, 4721607, 8241273]; HADHB [PMID 1550553, 3597357, 4062874, 4721607, 7649996, 7775433 and 18 more]; HADH, HSD17B10 [PMID 7567999, 7649996, 7775433, 7846063, 7923814, 7946524 and 13 more].
- ACADL catalyses a step that precedes the step catalysed by ACAA2 [PMID 1047780, 4721607, 7775433, 7923814, 8241273, 8973539 and 9 more]; ACADM [PMID 1047780, 1730577, 1912723, 2565344, 3035565, 7318031 and 15 more]; ACADSB [PMID 1047780, 2565344, 3035565, 7698750, 8276399, 8973539 and 9 more]; ACADS [PMID 1047780, 2565344, 3035565, 7698750, 8276399, 8973539 and 10 more]; ACADVL [PMID 1047780, 8973539, 9469587, 9510849, 9819701, 10407780 and 7 more]; ACAT1 [PMID 20167786, 34289383]; ECHS1 [PMID 1047780, 1540149, 1730577, 1912723, 7318031, 7775433 and 13 more]; GCDH [PMID 1047780, 8973539, 9469587, 9819701, 10407780, 11135616 and 1 more]; HADHA [PMID 1540149, 1550553, 13295225]; HADHB [PMID 1047780, 1540149, 1550553, 7775433, 7923814, 8973539 and 10 more].
- ACADM catalyses a step that precedes the step catalysed by ACAA2 [PMID 1047780, 2565344, 3035565, 3597357, 4062874, 7649996 and 16 more]; ACADL [PMID 1047780, 8973539, 9469587, 9819701, 10407780, 11135616 and 1 more]; ACADSB [PMID 1047780, 2565344, 3035565, 7698750, 8276399, 8973539 and 10 more]; ACADS [PMID 1047780, 2565344, 3035565, 7698750, 8276399, 8973539 and 9 more]; ACADVL [PMID 1047780, 2565344, 3035565, 8973539, 9469587, 9510849 and 8 more]; ACAT1 [PMID 676035, 2565344, 3035565, 9819701, 20195903, 20490924]; ECHS1 [PMID 1047780, 2565344, 3035565, 3597357, 7558027, 7698750 and 19 more]; GCDH [PMID 1047780, 8973539, 9469587, 9819701, 10407780, 11135616]; HADHA; HADHB [PMID 1047780, 2565344, 3035565, 3597357, 4062874, 7558027 and 25 more].
- ACADS catalyses a step that precedes the step catalysed by ACAA2 [PMID 2565344, 3035565, 3597357, 4062874, 7649996, 7775433 and 13 more]; ACADL, GCDH; ACADM [PMID 2565344, 3035565, 7698750, 8276399, 12359132, 12359260 and 3 more]; ACADSB [PMID 2565344, 3035565, 7698750, 8276399, 12359132, 12359260 and 1 more]; ACADVL [PMID 2565344, 3035565, 9510849, 11751554, 20195903, 20490924]; ACAT1 [PMID 676035, 2565344, 3035565, 20195903, 20490924]; ECHS1 [PMID 2565344, 3035565, 3597357, 7558027, 7698750, 8276399 and 9 more].
- ACADSB catalyses a step that precedes the step catalysed by ACAA2 [PMID 1047780, 7923814, 8973539, 9469587, 9568246, 9819701 and 5 more]; ACADL [PMID 1047780, 8973539, 9469587, 9819701, 10407780, 11135616 and 1 more]; ACADM [PMID 1047780, 1730577, 1912723, 2565344, 3035565, 7318031 and 14 more]; ACADS [PMID 1047780, 2565344, 3035565, 7698750, 8276399, 8973539 and 9 more]; ACADVL [PMID 1047780, 8973539, 9469587, 9510849, 9819701, 10407780 and 6 more]; ACAT1; ECHS1 [PMID 1047780, 1730577, 1912723, 1988037, 2112956, 2565344 and 21 more]; GCDH [PMID 1047780, 8973539, 9469587, 9819701, 10407780, 11135616].
- ACADVL catalyses a step that precedes the step catalysed by ACADL, ACADSB; ACADM [PMID 1730577, 2565344, 20195903, 20490924]; ACADS [PMID 2565344, 20195903, 20490924]; ECHS1 [PMID 1730577, 20195903, 20490924]; HADHA [PMID 1540149, 1550553, 13295225]; HADHB [PMID 1540149, 1550553, 7649996, 7775433, 7923814, 9469587 and 11 more].
- ACAT1 catalyses a step that precedes the step catalysed by ACAA2 [PMID 676035, 3597357, 3709573, 4062874, 4721607, 7649996 and 17 more]; ACADSB [PMID 676035, 2565344, 3035565, 7698750, 8276399, 12359132 and 2 more]; ACAT2 [PMID 5725512, 15733928, 17371050]; ACSL1 [PMID 676035, 8584017, 9784915, 10479480, 10548543, 10675551 and 2 more]; CPT2 [PMID 676035, 1528846, 1988962, 7711730, 11274214, 17371050 and 2 more]; HADHA [PMID 1550553, 20167786, 34289383]; HADHB [PMID 676035, 1550553, 3597357, 4062874, 7639525, 7649996 and 19 more]; HADH [PMID 676035, 17143551, 17143552, 20195903, 20490924]; HSD17B10 [PMID 676035, 12872843, 17143551, 17143552].
- ACAT2 catalyses a step that precedes the step catalysed by ACAA2 [PMID 15733928, 18371312]; ACADSB, HADHA; ACAT1 [PMID 5725512, 15733928, 17371050]; ACSL1 [PMID 1531127, 7911016, 8584017, 9380443, 9784915, 10479480 and 10 more]; CPT2 [PMID 44, 1528846, 3955080, 7551818, 7977144, 8214594 and 30 more]; HADHB [PMID 7639525, 15733928].
- ACSL1 catalyses a step that precedes the step catalysed by CPT1A [PMID 44, 1531127, 1988962, 3955080, 7551818, 7977144 and 41 more]; CPT2 [PMID 44, 1528846, 1531127, 1988962, 3955080, 7551818 and 38 more].
- CPT1A catalyses a step that precedes the step catalysed by ACAA2 [PMID 18371312, 29425493]; ACADL, ACADM, ACADVL, HADHA; ACSL1 [PMID 44, 1531127, 1988962, 3955080, 7551818, 7977144 and 43 more]; CPT2 [PMID 1528846, 9691089, 29425493]; HADHB [PMID 7639525, 29425493].
- CPT2 catalyses a step that precedes the step catalysed by ACAA2 [PMID 1528846, 7649996, 7775433, 7923814, 9469587, 9568246 and 10 more]; ACADL [PMID 8973539, 10407780, 11356167]; ACADM [PMID 1528846, 1988962, 2565344, 3035565, 9819701, 11274214 and 2 more]; ACADVL [PMID 1528846, 1540149, 1988962, 7711730, 9510849, 11274214 and 5 more]; ACAT1 [PMID 676035, 1528846, 5725512, 17371050]; ACAT2 [PMID 44, 1528846, 1988962, 3955080, 7551818, 7977144 and 32 more]; ACSL1 [PMID 44, 1528846, 1531127, 1988962, 3955080, 7551818 and 38 more]; CPT1A [PMID 1528846, 9691089]; HADHA; HADHB [PMID 1528846, 1988962, 7639525, 7649996, 7775433, 7923814 and 12 more].
- ECHS1 catalyses a step that precedes the step catalysed by ACADL [PMID 1047780, 7775433, 7923814, 8973539, 9469587, 9568246 and 5 more]; ACADM [PMID 1047780, 2565344, 3035565, 7698750, 7923814, 8188708 and 15 more]; ACADSB [PMID 1047780, 2565344, 3035565, 7698750, 7923814, 8276399 and 12 more]; ACADS [PMID 2565344, 3035565, 7698750, 8188708, 8276399, 11580916 and 5 more]; HADHA [PMID 1121275]; HADHB [PMID 3597357, 4062874, 7558027, 7649996, 7775433, 7846063 and 20 more]; HADH [PMID 1121275, 2817332, 4452359, 6137188, 7558027, 7567999 and 27 more]; HSD17B10 [PMID 1121275, 4452359, 6137188, 7558027, 7567999, 7649996 and 26 more].
- GCDH catalyses a step that precedes the step catalysed by ACADL, ACADM, ACADS, ACADSB; ECHS1 [PMID 7558027, 9073515, 11705404].
- HADH catalyses a step that precedes the step catalysed by ACAA2 [PMID 2817332, 3597357, 4062874, 7567999, 7649996, 7775433 and 21 more]; ACAT1 [PMID 676035, 3709573, 8687463, 10231530, 17143551, 17143552 and 2 more]; ACAT2; ECHS1 [PMID 1730577, 1912723, 4452359, 6137188, 7318031, 7558027 and 27 more]; HADHA [PMID 1550553, 8687463]; HADHB [PMID 1550553, 2817332, 3597357, 4062874, 7558027, 7567999 and 27 more]; HSD17B10 [PMID 4452359, 6137188, 7567999, 7834997, 8962082, 11750882].
- HADHA catalyses a step that precedes the step catalysed by ACAA2 [PMID 1550553, 4721607, 8241273, 18371312]; ACADL [PMID 1540149, 1550553, 13295225, 19737925]; ACADM, ACADS [PMID 1550553, 3597357, 13295225]; ACADSB, ACADVL, ACAT2, CPT1A, ECHS1; ACAT1 [PMID 1550553, 3709573, 17371050, 19737925, 20167786, 34289383]; CPT2 [PMID 7711730, 19737925]; HADH [PMID 2817332, 10231530]; HSD17B10 [PMID 9553139].
- HADHB catalyses a step that precedes the step catalysed by ACAA2 [PMID 1550553, 3597357, 4062874, 4721607, 7649996, 7775433 and 17 more]; ACADL [PMID 1047780, 1540149, 1550553, 7775433, 7923814, 8973539 and 9 more]; ACADM [PMID 1047780, 1550553, 1730577, 2565344, 3035565, 3597357 and 23 more]; ACADSB [PMID 1047780, 2565344, 3035565, 7698750, 7923814, 8276399 and 10 more]; ACADS [PMID 1550553, 2565344, 3035565, 3597357, 7649996, 7698750 and 18 more]; ACADVL [PMID 9510849, 11427448, 20195903, 20490924, 21281499]; ACAT1 [PMID 676035, 1550553, 3709573, 7649996, 7775433, 7923814 and 17 more]; ACAT2 [PMID 15733928]; CPT1A; CPT2 [PMID 1528846, 1988962, 7649996, 7711730, 7775433, 7923814 and 11 more]; ECHS1 [PMID 1730577, 3597357, 4062874, 7558027, 7649996, 7775433 and 20 more]; HADH [PMID 7558027, 7567999, 7649996, 7775433, 7846063, 7923814 and 20 more]; HSD17B10 [PMID 7558027, 7567999, 7649996, 7775433, 7846063, 7923814 and 19 more].
- HSD17B10 catalyses a step that precedes the step catalysed by ACAA2 [PMID 7567999, 7649996, 7775433, 7846063, 7923814, 7946524 and 15 more]; ACAT1 [PMID 676035, 5725512, 12696021, 12872843, 15342248, 17143551 and 2 more]; ACAT2 [PMID 12696021]; ECHS1 [PMID 4452359, 6137188, 7558027, 7567999, 7649996, 7775433 and 23 more]; HADHA; HADHB [PMID 7558027, 7567999, 7649996, 7775433, 7846063, 7923814 and 20 more]; HADH [PMID 4452359, 6137188, 7567999, 7834997, 8962082, 11750882].
- Each of trans-dec-2-enoyl-CoA, trans-oct-2-enoyl-CoA is consumed under control of ECHS1 [PMID 13295248]; HADHA, HADHB.
- Coenzyme A is consumed under control of ACAA2, ACAT1, ACAT2, ACSL1, CPT1A, CPT2, HADHA, HADHB.
- acetoacetyl-CoA is consumed under control of ACAT1, ACAT2, HADHA, HADHB.
- acetyl-CoA is consumed under control of ACAA2, ACAT1, ACAT2, HADHA, HADHB.
- Each of water, (R)-3-hydroxybutanoyl-CoA is consumed under control of ECHS1, HADHA, HADHB.
- Each of hydron, NAD(+), NADH is consumed under control of HADH, HADHA, HADHB, HSD17B10.
- crotonoyl-CoA is consumed under control of ACADL, ACADM, ACADS, ACADSB, ECHS1.
- 3-oxopalmitoyl-CoA is consumed under control of ACAA2, HADH; HADHA, HADHB [PMID 1550553].
- lauroyl-CoA is consumed under control of ACAA2, ACADL, ACADM, HADHA, HADHB.
- glutaryl-CoA is consumed under control of GCDH.
- palmitoyl-CoA is consumed under control of ACADL, ACADM, ACADVL, CPT1A, CPT2.
- myristoyl-CoA is consumed under control of ACAA2, HADHA, HADHB; ACADL [PMID 1540149, 13295225].
- octanoyl-CoA is consumed under control of ACAA2, ACADL, HADHA, HADHB.
- hexadecanoic acid is consumed under control of ACSL1 [PMID 1531127, 10548543, 17379924, 17681178].
- (R)-carnitine is consumed under control of CPT1A [PMID 44, 1988962, 3955080, 7551818, 7977144, 8214594 and 30 more]; CPT2 [PMID 44, 1528846, 1988962, 3955080, 7551818, 7977144 and 31 more].
- O-palmitoyl-L-carnitine is consumed under control of CPT1A; CPT2 [PMID 1528846, 1988962, 7711730].
- Each of (S)-3-hydroxypalmitoyl-CoA, (S)-3-hydroxytetradecanoyl-CoA is consumed under control of ECHS1, HADH; HADHA, HADHB [PMID 1550553].
- hexanoyl-CoA is consumed under control of ACAA2, ACADL, ACADM, ACADS, ACADSB, HADHA, HADHB.
- 3-oxohexanoyl-CoA is consumed under control of HADHA, HADHB [PMID 1550553]; HADH, HSD17B10.
- (S)-3-hydroxylauroyl-CoA is consumed under control of ECHS1, HADHA, HADHB; HADH [PMID 8687463].
- Each of trans-tetradec-2-enoyl-CoA, (E)-hexadec-2-enoyl-CoA(4-) is consumed under control of ECHS1; HADHA, HADHB [PMID 1550553].
- Each of 3-oxolauroyl-CoA, 3-oxotetradecanoyl-CoA is consumed under control of HADHA, HADHB [PMID 1550553]; HADH.
- Each of 3-oxooctanoyl-CoA, 3-oxodecanoyl-CoA is consumed under control of ACAA2, HADH, HSD17B10; HADHA, HADHB [PMID 1550553].
- Each of (S)-3-hydroxyhexanoyl-CoA, (S)-3-hydroxydecanoyl-CoA, (S)-3-hydroxyoctanoyl-CoA is consumed under control of ECHS1, HADHA, HADHB, HSD17B10; HADH [PMID 8687463].
- decanoyl-CoA is consumed under control of ACAA2, HADHA, HADHB; ACADM [PMID 3597357, 13295225].
- trans-hex-2-enoyl-CoA is consumed under control of ECHS1 [PMID 20195903, 20490924].
- butyryl-CoA(4-) is consumed under control of ACAA2 [PMID 20195903, 20490924]; ACADL, ACAT1; ACADM, ACADSB [PMID 2565344]; ACADS [PMID 2565344, 3597357, 13295225, 20195903, 20490924].
- trans-dec-2-enoyl-CoA is used to produce (S)-3-hydroxydecanoyl-CoA [PMID 13295248].
- Coenzyme A is used to produce (R)-carnitine, acetyl-CoA, adenosine 5'-monophosphate, hexanoyl-CoA, myristoyl-CoA, octanoyl-CoA, palmitoyl-CoA.
- acetoacetyl-CoA is used to produce (R)-3-hydroxybutanoyl-CoA, acetyl-CoA.
- acetyl-CoA is used to produce 3-oxodecanoyl-CoA, 3-oxohexanoyl-CoA, 3-oxolauroyl-CoA, 3-oxooctanoyl-CoA, 3-oxopalmitoyl-CoA, 3-oxotetradecanoyl-CoA, Coenzyme A, acetoacetyl-CoA.
- water is used to produce (R)-3-hydroxybutanoyl-CoA, (S)-3-hydroxydecanoyl-CoA, (S)-3-hydroxyhexanoyl-CoA, (S)-3-hydroxyoctanoyl-CoA, (S)-3-hydroxypalmitoyl-CoA, (S)-3-hydroxytetradecanoyl-CoA.
- Each of hydron, NADH is used to produce (S)-3-hydroxydecanoyl-CoA, (S)-3-hydroxyhexanoyl-CoA, (S)-3-hydroxylauroyl-CoA, (S)-3-hydroxyoctanoyl-CoA, (S)-3-hydroxypalmitoyl-CoA, (S)-3-hydroxytetradecanoyl-CoA, NAD(+).
- (R)-3-hydroxybutanoyl-CoA is used to produce acetoacetyl-CoA, crotonoyl-CoA, water.
- crotonoyl-CoA is used to produce (R)-3-hydroxybutanoyl-CoA, butyryl-CoA(4-).
- 3-oxopalmitoyl-CoA is used to produce (S)-3-hydroxypalmitoyl-CoA, NAD(+), acetyl-CoA; myristoyl-CoA [PMID 1550553].
- lauroyl-CoA is used to produce 3-oxotetradecanoyl-CoA, Coenzyme A, trans-tetradec-2-enoyl-CoA.
- glutaryl-CoA is used to produce crotonoyl-CoA.
- palmitoyl-CoA is used to produce (E)-hexadec-2-enoyl-CoA(4-), Coenzyme A, O-palmitoyl-L-carnitine.
- myristoyl-CoA is used to produce 3-oxopalmitoyl-CoA, Coenzyme A; trans-tetradec-2-enoyl-CoA [PMID 1540149, 13295225].
- octanoyl-CoA is used to produce 3-oxodecanoyl-CoA, Coenzyme A; trans-oct-2-enoyl-CoA [PMID 3597357, 13295225].
- hexadecanoic acid is used to produce palmitoyl-CoA; adenosine 5'-monophosphate [PMID 1531127, 8584017].
- NAD(+) is used to produce 3-oxodecanoyl-CoA, 3-oxohexanoyl-CoA, 3-oxolauroyl-CoA, 3-oxooctanoyl-CoA, 3-oxopalmitoyl-CoA, 3-oxotetradecanoyl-CoA, NADH, hydron.
- (R)-carnitine is used to produce Coenzyme A; O-palmitoyl-L-carnitine [PMID 1735445, 1988962, 2355017, 6361812, 7892212].
- O-palmitoyl-L-carnitine is used to produce palmitoyl-CoA; (R)-carnitine [PMID 1528846, 1735445, 1988962, 2355017, 6361812, 7892212].
- (S)-3-hydroxypalmitoyl-CoA is used to produce (E)-hexadec-2-enoyl-CoA(4-), NADH, hydron, water; 3-oxopalmitoyl-CoA [PMID 1550553].
- (S)-3-hydroxytetradecanoyl-CoA is used to produce NADH, hydron, trans-tetradec-2-enoyl-CoA, water; 3-oxotetradecanoyl-CoA [PMID 1550553, 1651711, 7150615, 8188243, 8687463, 9553139 and 2 more].
- trans-oct-2-enoyl-CoA is used to produce (S)-3-hydroxyoctanoyl-CoA [PMID 8012501, 8188243, 13295248].
- hexanoyl-CoA is used to produce 3-oxooctanoyl-CoA, Coenzyme A; trans-hex-2-enoyl-CoA [PMID 1774065, 3597357, 6240978, 7876265, 12654921, 17603022].
- 3-oxohexanoyl-CoA is used to produce (S)-3-hydroxyhexanoyl-CoA, NAD(+).
- (S)-3-hydroxylauroyl-CoA is used to produce NADH, hydron, trans-tetradec-2-enoyl-CoA; 3-oxolauroyl-CoA [PMID 1550553, 1651711, 7150615, 8188243, 8687463, 9553139 and 2 more].
- trans-tetradec-2-enoyl-CoA is used to produce (S)-3-hydroxytetradecanoyl-CoA [PMID 1550553].
- 3-oxolauroyl-CoA is used to produce NAD(+); (S)-3-hydroxylauroyl-CoA [PMID 1550553, 1651711, 7150615, 8188243, 8687463, 9553139 and 2 more].
- 3-oxooctanoyl-CoA is used to produce (S)-3-hydroxyoctanoyl-CoA, NAD(+), acetyl-CoA; hexanoyl-CoA [PMID 1121274, 1679347, 3194209, 6378901, 8241273].
- (S)-3-hydroxyhexanoyl-CoA is used to produce NADH, hydron, trans-hex-2-enoyl-CoA, water; 3-oxohexanoyl-CoA [PMID 1550553, 1651711, 7150615, 8188243, 8687463, 9553139 and 2 more].
- (S)-3-hydroxydecanoyl-CoA is used to produce NADH, hydron, trans-dec-2-enoyl-CoA, water; 3-oxodecanoyl-CoA [PMID 1550553, 1651711, 7150615, 8188243, 8687463, 9553139 and 2 more].
- decanoyl-CoA is used to produce trans-dec-2-enoyl-CoA [PMID 3597357, 13295225]; 3-oxolauroyl-CoA, Coenzyme A.
- 3-oxodecanoyl-CoA is used to produce NAD(+), acetyl-CoA; octanoyl-CoA [PMID 1550553]; (S)-3-hydroxydecanoyl-CoA [PMID 1550553, 1651711, 7150615, 8188243, 8687463, 9553139 and 2 more].
- (S)-3-hydroxyoctanoyl-CoA is used to produce NADH, hydron, trans-oct-2-enoyl-CoA, water; 3-oxooctanoyl-CoA [PMID 1550553, 1651711, 7150615, 8188243, 8687463, 9553139 and 2 more].
- trans-hex-2-enoyl-CoA is used to produce (S)-3-hydroxyhexanoyl-CoA [PMID 8012501, 8188243].
- 3-oxotetradecanoyl-CoA is used to produce (S)-3-hydroxytetradecanoyl-CoA, NAD(+).
- butyryl-CoA(4-) is used to produce 3-oxohexanoyl-CoA, Coenzyme A, crotonoyl-CoA.
- (E)-hexadec-2-enoyl-CoA(4-) is used to produce (S)-3-hydroxypalmitoyl-CoA [PMID 1550553, 8012501, 8188243].
- ACAA2 controls production of 3-oxodecanoyl-CoA, 3-oxohexanoyl-CoA, 3-oxolauroyl-CoA, 3-oxooctanoyl-CoA, 3-oxopalmitoyl-CoA, 3-oxotetradecanoyl-CoA, Coenzyme A, acetyl-CoA, hexanoyl-CoA, myristoyl-CoA, octanoyl-CoA.
- ACADL controls production of (E)-hexadec-2-enoyl-CoA(4-), butyryl-CoA(4-), crotonoyl-CoA, trans-hex-2-enoyl-CoA, trans-oct-2-enoyl-CoA; trans-tetradec-2-enoyl-CoA [PMID 1540149, 13295225].
- ACADM controls production of trans-dec-2-enoyl-CoA [PMID 3597357, 13295225]; (E)-hexadec-2-enoyl-CoA(4-), crotonoyl-CoA, trans-hex-2-enoyl-CoA, trans-tetradec-2-enoyl-CoA; butyryl-CoA(4-) [PMID 20195903, 20490924].
- Each of ACADS, ACADSB controls production of butyryl-CoA(4-), crotonoyl-CoA, trans-hex-2-enoyl-CoA.
- ACADVL controls production of (E)-hexadec-2-enoyl-CoA(4-) [PMID 1540149, 13295225].
- ACAT1 controls production of 3-oxohexanoyl-CoA, Coenzyme A, acetoacetyl-CoA, acetyl-CoA.
- ACAT2 controls production of Coenzyme A, acetoacetyl-CoA, acetyl-CoA.
- ACSL1 controls production of palmitoyl-CoA; adenosine 5'-monophosphate [PMID 1531127, 9784915, 10479480, 10675551, 11060359, 11356164 and 2 more].
- CPT1A controls production of Coenzyme A, palmitoyl-CoA; (R)-carnitine [PMID 44, 3955080, 7551818, 7977144, 8214594, 8491807 and 29 more]; O-palmitoyl-L-carnitine [PMID 1988962, 9344464, 9691089, 11356169, 11790793, 14517221 and 2 more].
- CPT2 controls production of Coenzyme A, palmitoyl-CoA; (R)-carnitine [PMID 44, 1528846, 1988962, 3955080, 7551818, 7977144 and 31 more]; O-palmitoyl-L-carnitine [PMID 1528846, 1988962].
- ECHS1 controls production of (E)-hexadec-2-enoyl-CoA(4-), (R)-3-hydroxybutanoyl-CoA, (S)-3-hydroxypalmitoyl-CoA, (S)-3-hydroxytetradecanoyl-CoA, crotonoyl-CoA, trans-dec-2-enoyl-CoA, trans-hex-2-enoyl-CoA, trans-oct-2-enoyl-CoA, trans-tetradec-2-enoyl-CoA, water; (S)-3-hydroxyhexanoyl-CoA, (S)-3-hydroxyoctanoyl-CoA [PMID 13295248]; (S)-3-hydroxydecanoyl-CoA [PMID 1730577, 1912723, 7318031, 13295248].
- GCDH controls production of crotonoyl-CoA.
- HADH controls production of (S)-3-hydroxydecanoyl-CoA, (S)-3-hydroxyhexanoyl-CoA, (S)-3-hydroxylauroyl-CoA, (S)-3-hydroxyoctanoyl-CoA, (S)-3-hydroxypalmitoyl-CoA, (S)-3-hydroxytetradecanoyl-CoA, 3-oxopalmitoyl-CoA, 3-oxotetradecanoyl-CoA, NAD(+), NADH, hydron; 3-oxodecanoyl-CoA, 3-oxohexanoyl-CoA, 3-oxolauroyl-CoA, 3-oxooctanoyl-CoA [PMID 8687463].
- Each of HADHA, HADHB controls production of (E)-hexadec-2-enoyl-CoA(4-), (R)-3-hydroxybutanoyl-CoA, (S)-3-hydroxydecanoyl-CoA, (S)-3-hydroxyhexanoyl-CoA, (S)-3-hydroxylauroyl-CoA, (S)-3-hydroxyoctanoyl-CoA, 3-oxodecanoyl-CoA, 3-oxohexanoyl-CoA, 3-oxolauroyl-CoA, 3-oxooctanoyl-CoA, Coenzyme A, NAD(+), NADH, acetoacetyl-CoA, acetyl-CoA, hexanoyl-CoA, hydron, trans-dec-2-enoyl-CoA, trans-oct-2-enoyl-CoA, trans-tetradec-2-enoyl-CoA, water; (S)-3-hydroxypalmitoyl-CoA, (S)-3-hydroxytetradecanoyl-CoA, 3-oxopalmitoyl-CoA, 3-oxotetradecanoyl-CoA, myristoyl-CoA, octanoyl-CoA [PMID 1550553].
- HSD17B10 controls production of (S)-3-hydroxydecanoyl-CoA, (S)-3-hydroxyhexanoyl-CoA, (S)-3-hydroxyoctanoyl-CoA, 3-oxodecanoyl-CoA, 3-oxohexanoyl-CoA, 3-oxooctanoyl-CoA, NAD(+), NADH, hydron.
- trans-dec-2-enoyl-CoA reacts with water.
- Coenzyme A reacts with 3-oxodecanoyl-CoA, 3-oxooctanoyl-CoA, 3-oxopalmitoyl-CoA, O-palmitoyl-L-carnitine, acetoacetyl-CoA, hexadecanoic acid.
- acetyl-CoA reacts with butyryl-CoA(4-), decanoyl-CoA, hexanoyl-CoA, lauroyl-CoA, myristoyl-CoA, octanoyl-CoA.
- water reacts with (E)-hexadec-2-enoyl-CoA(4-), crotonoyl-CoA, trans-hex-2-enoyl-CoA, trans-oct-2-enoyl-CoA, trans-tetradec-2-enoyl-CoA.
- hydron reacts with 3-oxodecanoyl-CoA, 3-oxohexanoyl-CoA, 3-oxolauroyl-CoA, 3-oxooctanoyl-CoA, 3-oxopalmitoyl-CoA, 3-oxotetradecanoyl-CoA, NADH.
- 3-oxopalmitoyl-CoA reacts with NADH.
- palmitoyl-CoA reacts with (R)-carnitine.
- NAD(+) reacts with (S)-3-hydroxydecanoyl-CoA, (S)-3-hydroxyhexanoyl-CoA, (S)-3-hydroxylauroyl-CoA, (S)-3-hydroxyoctanoyl-CoA, (S)-3-hydroxypalmitoyl-CoA, (S)-3-hydroxytetradecanoyl-CoA.
- NADH reacts with 3-oxodecanoyl-CoA, 3-oxohexanoyl-CoA, 3-oxolauroyl-CoA, 3-oxooctanoyl-CoA, 3-oxotetradecanoyl-CoA.
- Each of ACADL, ACADM, ACADS, ACADSB, ACADVL controls transport of the chemical flavoprotein.
- Found in complexes with one another: HADHA, HADHB [PMID 8163672, 14681455, 29915090].

Genes (17): ACAA2, ACADL, ACADM, ACADS, ACADSB, ACADVL, ACAT1, ACAT2, ACSL1, CPT1A, CPT2, ECHS1, GCDH, HADH, HADHA, HADHB, HSD17B10
Small molecules (39): (E)-hexadec-2-enoyl-CoA(4-); (R)-3-hydroxybutanoyl-CoA; (R)-carnitine; (S)-3-hydroxydecanoyl-CoA; (S)-3-hydroxyhexanoyl-CoA; (S)-3-hydroxylauroyl-CoA; (S)-3-hydroxyoctanoyl-CoA; (S)-3-hydroxypalmitoyl-CoA; (S)-3-hydroxytetradecanoyl-CoA; 3-oxodecanoyl-CoA; 3-oxohexanoyl-CoA; 3-oxolauroyl-CoA; 3-oxooctanoyl-CoA; 3-oxopalmitoyl-CoA; 3-oxotetradecanoyl-CoA; Coenzyme A; NAD(+); NADH; O-palmitoyl-L-carnitine; acetoacetyl-CoA; acetyl-CoA; adenosine 5'-monophosphate; butyryl-CoA(4-); crotonoyl-CoA; decanoyl-CoA; flavoprotein; glutaryl-CoA; hexadecanoic acid; hexanoyl-CoA; hydron; lauroyl-CoA; myristoyl-CoA; octanoyl-CoA; palmitoyl-CoA; trans-dec-2-enoyl-CoA; trans-hex-2-enoyl-CoA; trans-oct-2-enoyl-CoA; trans-tetradec-2-enoyl-CoA; water

Pathway: Fatty Acid Metabolism